# Purine regulon

Organism: Shewanella piezotolerans WP3
Source: RegPrecise 3
Regulator type: RNA regulatory element
Size: 1 genes in 1 operons
Method: comparative genomics reconstruction; positions are relative to the first gene's start codon

Regulated operons:
Operon add
  Element: AATTCGCATCCGCTA... at -125 (score 67.5)
  add (swp_4887): Adenosine deaminase (EC 3.5.4.4)

Biological process: Purine metabolism
Effector: Adenine; Guanine
Regulator family: RF00167
Regulog: Purine - Shewanellaceae
